Similarities between translation control in CNS dendrites and PNS axons
Translating nociceptor sensitivity: the role of axonal protein synthesis in nociceptor physiology. Theodore J. Price, et al. Eur J Neurosci. ;29(12):2253-2263. PMC2914561, F2

Similarities between translation control in CNS dendrites and PNS axons. Advances in our understanding of how translation can be controlled at distal sites in neurons has shown a number of parallels between translation control in CNS dendrites (which is linked to synaptic plasticity) and in PNS axons (which is linked to regeneration, repair and nociceptive plasticity). Both of these structures contain initiation factors (4E-BP and eIF4E), kinases that signal to initiation factors (mTOR and ERK), RNA binding proteins (FMRP and staufen), a diverse subset of mRNAs, miRNAs and miRNA pathway components (dicer and argonaute) and Golgi outposts for the proper processing of transmembrane and other proteins (TGN38 and GM130). Many of these components and related mechanisms have been experimentally linked to synaptic plasticity in CNS dendrites (red stars). Many of them have also been shown to be involved in PNS axon regeneration, repair and/or nociceptive plasticity (red stars).
